Curated chemical-gene interactions, Comparative Toxicogenomics Database
Organism: Macaca mulatta

The compound binds to protein:
- SLC6A3 (PMID 11746736)

Compound: RTI-113 (MeSH C114870)
